GDP-L-fucose:beta-D-galactosyl-N-acetyl-D-glucosaminyl-R 4-fucosyltransferase
KEGG reaction R04553

## Equation
GDP-L-fucose + 1,3-beta-D-Galactosyl-N-acetyl-D-glucosaminyl-R <=> GDP + 1,3-beta-D-Galactosyl-(alpha-1,4-L-fucosyl)-N-acetyl-D-glucosaminyl-R

## Compounds
  GDP (C00035, C10H15N5O11P2)
  GDP-L-fucose (C00325, C16H25N5O15P2)
  1,3-beta-D-Galactosyl-N-acetyl-D-glucosaminyl-R (C04656, C14H24NO11R)
  1,3-beta-D-Galactosyl-(alpha-1,4-L-fucosyl)-N-acetyl-D-glucosaminyl-R (C04850, C20H34NO15R)

## Substrate-product pairs
  GDP / GDP-L-fucose (RC00005)
  1,3-beta-D-Galactosyl-N-acetyl-D-glucosaminyl-R / 1,3-beta-D-Galactosyl-(alpha-1,4-L-fucosyl)-N-acetyl-D-glucosaminyl-R (RC00049)

## Enzymes
  3-galactosyl-N-acetylglucosaminide 4-alpha-L-fucosyltransferase (EC 2.4.1.65)

## Cross-references
  RHEA: 23631
